Regulon: Zur regulon
Species: Corynebacterium jeikeium K411
Database: RegPrecise 3
Biological process: Zinc homeostasis
Effector: Zinc ion, (Zn2+)
Regulator family: FUR
Regulator locus tag: jk0612
Regulog: Zur - Corynebacteriaceae
Regulator type: Transcription factor
Regulation mode: repressor
Size: 9 genes in 3 operons
Method: comparative genomics reconstruction; positions are relative to the first gene's start codon

Regulated operons:
Operon sapD-troA-DIP0439-DIP0440-DIP0441
  Sites: GTTTGAAAATGGTTGCCACTT at -75 (score 4.4); TAATGAAAACTAGACTCATTG at -42 (score 4.2)
  sapD (jk1856): putative surface-anchored protein
  troA (jk1855): Zinc ABC transporter, periplasmic-binding protein ZnuA
  DIP0439 (jk1854): Putative membrane protein
  DIP0440 (jk1853): putative ABC transport system, ATP-binding protein
  DIP0441 (jk1852): putative ABC transport system, permease protein
Operon znuA-znuC-znuB
  Site: TgAaGAAAATGgTTgcCAaTt at 40 (score 5)
  znuA (jk0328): Zinc ABC transporter, periplasmic-binding protein ZnuA
  znuC (jk0327): Zinc ABC transporter, ATP-binding protein ZnuC
  znuB (jk0326): Zinc ABC transporter, inner membrane permease protein ZnuB
Operon yciC
  Site: TGATGAAAACAGGTTGCAATA at -40 (score 5.2)
  yciC (jk1292): Putative metal chaperone, involved in Zn homeostasis, GTPase of COG0523 family
